1,3-dichloropropene degradation: steps and enzymes across species

Class: Xenobiotic degradation. Curated in 1 organisms.

Members:
- Haloalkane dehalogenase (EC 3.8.1.5), 1 protein: 1-haloalkane + H2O = a halide anion + a primary alcohol + H(+)
